Reaction: ATP + Propanoate <-> ADP + Propanoyl phosphate (SABIO-RK)
Pathways: Metabolic pathways; Propanoate metabolism
KEGG Reaction: R01353
MetaNetX Reaction: MNXR95897
Rhea Reaction: 23148
MetaCyc Reaction: PROPKIN-RXN

Clostridium butyricum: butyrate kinase (EC 2.7.2.7). Source: Enzymatic Phosphorylation of Butyrate (PMID 13923331).
  - Propanoate + ATP => ADP + Propanoyl phosphate; rate law Michaelis-Menten; pH 7.2, 30 °C; concentration(Propanoate) 0 to 0.4 M, concentration(ATP) 0.01 M, Km(Propanoate) 0.026 M, concentration(unknown compound) 0.0235 mg/ml
Methanosarcina thermophila: acetate kinase (EC 2.7.2.1), ackA (P38502). Source: Characterization of the acetate binding pocket in the Methanosarcina thermophila acetate kinase (PMID 15774882).
  - Propanoate + ATP => Propanoyl phosphate + ADP; cofactor Mg2+; rate law Michaelis-Menten; recombinant; concentration(ATP) 0.002 M, kcat 218 ± 15 s^-1, concentration(unknown compound) 0.0005 to 0.05 mg/ml, concentration(Mg2+) 0.005 M, Km(Propanoate) 0.0144 ± 0.0014 M, kcat/Km(Propanoate) 2.4e+04 ± 5400 M^-1 s^-1
  - Propanoate + ATP => ADP + Propanoyl phosphate; cofactor Mg2+; kcat/Km(Propanoate) 1.65e+05 ± 2.5e+04 M^-1 s^-1, concentration(Mg2+) 0.005 M, concentration(Enzyme) 0.0005 to 0.05 mg/ml, kcat 1029 ± 45 s^-1, concentration(ATP) 0.002 M, Km(Propanoate) 0.0062 ± 0.0009 M
  - Propanoate + ATP => Propanoyl phosphate + ADP; cofactor Mg2+; Km(Propanoate) 0.025 ± 0.0006 M, concentration(Enzyme) 0.0005 to 0.05 mg/ml, kcat/Km(Propanoate) 3.36e+04 ± 800 M^-1 s^-1, concentration(Mg2+) 0.005 M, concentration(ATP) 0.002 M, kcat 840 ± 3 s^-1
  - Propanoate + ATP => Propanoyl phosphate + ADP; cofactor Mg2+; concentration(Enzyme) 0.0005 to 0.05 mg/ml, concentration(ATP) 0.002 M, kcat 6.7 ± 0.3 s^-1, Km(Propanoate) 0.0107 ± 0.0014 M, concentration(Mg2+) 0.005 M, kcat/Km(Propanoate) 630 ± 90 M^-1 s^-1
  - ATP + Propanoate => ADP + Propanoyl phosphate; cofactor Mg2+; Km(Propanoate) 0.011 ± 0.0008 M, concentration(ATP) 0.002 M, kcat/Km(Propanoate) 33 ± 3 M^-1 s^-1, kcat 0.37 ± 0.01 s^-1, concentration(Enzyme) 0.0005 to 0.05 mg/ml, concentration(Mg2+) 0.005 M
  - Propanoate + ATP => Propanoyl phosphate + ADP; cofactor Mg2+; kcat/Km(Propanoate) 190 ± 10 M^-1 s^-1, Km(Propanoate) 0.046 ± 0.003 M, concentration(Mg2+) 0.005 M, concentration(ATP) 0.002 M, concentration(Enzyme) 0.0005 to 0.05 mg/ml, kcat 8.5 ± 0.3 s^-1
Salmonella typhimurium: propionate kinase (EC 2.7.2.15), tdcD (O06961). Source: Crystal structures of ADP and AMPPNP-bound propionate kinase (TdcD) from Salmonella typhimurium: comparison with members of acetate and sugar kinase/heat shock cognate 70/actin superfamily (PMID 16139298).
  - Propanoate + ATP => ADP + Propanoyl phosphate; cofactor Mg2+; rate law Michaelis-Menten; recombinant; pH 7.5, 25 °C; concentration(ATP) 2.5e-05 to 0.006 M, concentration(Propanoate) 0.05 M, concentration(Mg2+) 0.025 M, Km(ATP) 0.000112 ± 1.2e-05 M
  - ATP + Propanoate => Propanoyl phosphate + ADP; cofactor Mg2+; rate law Michaelis-Menten; recombinant; pH 7.5, 25 °C; concentration(Mg2+) 0.025 M, kcat/Km(Propanoate) 4640 M^-1 s^-1, Km(Propanoate) 0.00233 ± 0.00035 M, concentration(Propanoate) 0.00025 to 0.04 M, kcat 100 ± 8 s^-1, concentration(ATP) 0.005 M